FLO11 (SGD:S000001458)
Organism: Saccharomyces cerevisiae S288C
Type: Gene Ontology causal activity model

Annotated activities:
- FLO11 acts in cell adhesion involved in single-species biofilm formation [mutant phenotype: PMID 11157168]
- FLO11 acts in invasive growth in response to glucose limitation [mutant phenotype: PMID 19087208]
- FLO11 acts in filamentous growth [direct assay: PMID 12072450]
- FLO11 acts in single-species surface biofilm formation [mutant phenotype: PMID 19160455]
- FLO11 has no recorded molecular function [no data found: GO_REF:0000015]
- FLO11 acts in flocculation [mutant phenotype: PMID 19160455]
- FLO11 acts in pseudohyphal growth [mutant phenotype: PMID 8710886]
- FLO11 acts in cell-cell adhesion [mutant phenotype: PMID 19160455]
Other statements:
- FLO11 (located in cellular bud neck) [direct assay: PMID 19799621]
- FLO11 (located in extracellular region) [direct assay: PMID 20619652]
- FLO11 (located in fungal-type vacuole) [high throughput direct assay: PMID 26928762]
- FLO11 (located in plasma membrane) [direct assay: PMID 11027318]